Functional Interplay between Ethylene, Hydrogen Sulfide, and Sulfur in Plant Heat Stress Tolerance
The Functional Interplay between Ethylene, Hydrogen Sulfide, and Sulfur in Plant Heat Stress Tolerance. Zebus Sehar, et al. Biomolecules. 2022 May;12(5):678. PMC9138313, F2

Schematic representation of the regulatory interaction between ethylene and H2S biosynthesis for stress tolerance through the S-assimilation pathway. Different arrow types shown above indicate different possible mechanisms. ACC, 1-aminocyclopropane-1-carboxylic acid; ACO, ACC oxidase; ACS, ACC synthase; APR, APS reductase; APS, adenosine 5-phosphosulfate; ATPS, ATP-sulfurylase; Cys, cysteine; DCD, D-cysteine desulfhydrase; LCD, L-cysteine desulfhydrase; ET, ethylene; H2S, hydrogen sulfide; NH3, ammonia; S, sulfur; SAM, S-adenosyl methionine; SO42−, sulfate; SO32−, sulfite; S2−, sulfide; SiR, sulfide reductase; OASTL, O-acetylserine (thiol)-lyase.
